Organism: Homo sapiens
Source: CollecTRI2
Regulator class: transcription cofactor
Content: signed links from curated resources and from text mining of abstracts (ExTRI2); counts in brackets are statements of an increase or a decrease

Activated targets (38):
- NKX2-2 (NK2 homeobox 2): ExTRI2 (2 up, 0 down); PMID 20711444
- CCL2 (C-C motif chemokine ligand 2): ExTRI2; PMID 24260304
- SI (sucrase-isomaltase): TRRUST; PMID 22539995
- LCT (lactase): ExTRI2; PMID 22539995
- NR3C1 (nuclear receptor subfamily 3 group C member 1): ExTRI2; PMID 10628744
- GLS (glutaminase): ExTRI2; PMID 28571744
- PITX2 (paired like homeodomain 2): ExTRI2 (3 up, 0 down); PMID 23515314
- KLF2 (KLF transcription factor 2): ExTRI2; PMID 23202365
- GATA1 (GATA binding protein 1): ExTRI2; PMID 24357619
- FABP2 (fatty acid binding protein 2): ExTRI2, TRRUST (3 up, 0 down); PMID 22539995
- PPARG (peroxisome proliferator activated receptor gamma): ExTRI2; PMID 34857740
- INS (insulin): ExTRI2; PMID 18083234
- CYP11B2 (cytochrome P450 family 11 subfamily B member 2): ExTRI2 (5 up, 0 down); PMID 15611122, 15666827, 21467194
- ROCK2 (Rho associated coiled-coil containing protein kinase 2): ExTRI2; PMID 37393345
- PTK2 (protein tyrosine kinase 2): ExTRI2; PMID 14500712, 27237320
- GATA4 (GATA binding protein 4): ExTRI2; PMID 15337742, 22539995
- KLF5 (KLF transcription factor 5): ExTRI2; PMID 17178721
- HBA2 (hemoglobin subunit alpha 2): ExTRI2 (3 up, 0 down); PMID 20421208, 15988015
- CYP11A1 (cytochrome P450 family 11 subfamily A member 1): ExTRI2 (2 up, 0 down); PMID 21467194
- PDGFRA (platelet derived growth factor receptor alpha): ExTRI2; PMID 27960034
- GLI1 (GLI family zinc finger 1): ExTRI2 (2 up, 0 down); PMID 20711444
- ARG1 (arginase 1): ExTRI2; PMID 21059659
- MAPK1 (mitogen-activated protein kinase 1): ExTRI2; PMID 22972521
- TAGLN (transgelin): ExTRI2; PMID 16135793
- TP53 (tumor protein p53): ExTRI2 (4 up, 1 down); PMID 11788578, 34195189, 33759814, 15133049
- CYP11B1 (cytochrome P450 family 11 subfamily B member 1): ExTRI2 (2 up, 0 down); PMID 21467194
- AR (androgen receptor): ExTRI2 (4 up, 0 down); PMID 11877418, 26335395, 11439351, 10628744, 31752909
- CSTB (cystatin B): ExTRI2; PMID 18083234
- NR1H2 (nuclear receptor subfamily 1 group H member 2): ExTRI2; PMID 22969086
- MYOCD (myocardin): ExTRI2; PMID 25152367, 17101795
- VIM (vimentin): ExTRI2 (2 up, 0 down); PMID 37664931, 32047143
- MAPK8 (mitogen-activated protein kinase 8): ExTRI2 (2 up, 0 down); PMID 34195189, 11451946
- CYP4F3 (cytochrome P450 family 4 subfamily F member 3): ExTRI2; PMID 26063058
- FOXP2 (forkhead box P2): ExTRI2; PMID 26867680
- AKT1 (AKT serine/threonine kinase 1): ExTRI2; PMID 23884910
- MYOD1 (myogenic differentiation 1): ExTRI2; PMID 27155222, 16600910
- CD44 (CD44 molecule (IN blood group)): ExTRI2; PMID 29383121
- FOXA2 (forkhead box A2): ExTRI2; PMID 23118920

Repressed targets (45):
- SP3 (Sp3 transcription factor): ExTRI2; PMID 12356736
- MAPK7 (mitogen-activated protein kinase 7): ExTRI2 (1 up, 3 down); PMID 18467627, 18218985
- FIP1L1 (factor interacting with PAPOLA and CPSF1): ExTRI2; PMID 27960034
- SYP (synaptophysin): ExTRI2; PMID 27146268
- MSX1 (msh homeobox 1): ExTRI2 (1 up, 1 down); PMID 16600910, 21717107
- PGR (progesterone receptor): ExTRI2; PMID 10628744
- CXCL8 (C-X-C motif chemokine ligand 8): ExTRI2 (1 up, 1 down); PMID 24260304, 18762900
- FTO (FTO alpha-ketoglutarate dependent dioxygenase): ExTRI2 (0 up, 2 down); PMID 37532089
- IFNA1 (interferon alpha 1): ExTRI2; PMID 24036127
- SREBF1 (sterol regulatory element binding transcription factor 1): ExTRI2; PMID 22969086, 33769609
- PRL (prolactin): ExTRI2; PMID 17053081
- BAX (BCL2 associated X, apoptosis regulator): ExTRI2 (3 up, 1 down); PMID 15572666, 34195189
- MYC (MYC proto-oncogene, bHLH transcription factor): ExTRI2 (2 up, 1 down); PMID 27239040, 25895136
- MAOA (monoamine oxidase A): ExTRI2; PMID 30351951
- STAT1 (signal transducer and activator of transcription 1): ExTRI2, TRRUST (1 up, 3 down); PMID 17940994, 19136629, 33045573, 15311277, 24911587, 15297606, 33759814
- RUNX3 (RUNX family transcription factor 3): ExTRI2 (0 up, 3 down); PMID 37584829
- SOX9 (SRY-box transcription factor 9): ExTRI2 (0 up, 4 down); PMID 17440973
- MYOG (myogenin): ExTRI2 (1 up, 1 down); PMID 16966324, 27155222
- XBP1 (X-box binding protein 1): ExTRI2; PMID 34229656
- RUNX2 (RUNX family transcription factor 2): ExTRI2; PMID 27256105
- ICAM1 (intercellular adhesion molecule 1): ExTRI2; PMID 22972521
- IRF1 (interferon regulatory factor 1): ExTRI2; PMID 10930443
- FOXP3 (forkhead box P3): ExTRI2; PMID 20966256
- PTGS2 (prostaglandin-endoperoxide synthase 2): ExTRI2; PMID 26255181
- NOS2 (nitric oxide synthase 2): ExTRI2 (0 up, 3 down); PMID 24777831, 10930443, 12948935
- NR3C2 (nuclear receptor subfamily 3 group C member 2): ExTRI2; PMID 14500761
- MMP2 (matrix metallopeptidase 2): ExTRI2 (0 up, 2 down); PMID 25594015, 22972521
- MMP9 (matrix metallopeptidase 9): ExTRI2; PMID 22972521
- CCND2 (cyclin D2): ExTRI2; PMID 24586797
- ZNF133 (zinc finger protein 133): ExTRI2; PMID 17934332
- STAT3 (signal transducer and activator of transcription 3): ExTRI2; PMID 34857740
- TERF2 (telomeric repeat binding factor 2): ExTRI2; PMID 26450775
- EIF2AK2 (eukaryotic translation initiation factor 2 alpha kinase 2): ExTRI2; PMID 19857525
- PRMT1 (protein arginine methyltransferase 1): ExTRI2, TRRUST (0 up, 2 down); PMID 19136629, 26911452
- ESR1 (estrogen receptor 1): ExTRI2 (0 up, 2 down); PMID 24586797, 22283414
- TP73 (tumor protein p73): ExTRI2; PMID 15572666
- EZH2 (enhancer of zeste 2 polycomb repressive complex 2 subunit): ExTRI2; PMID 34857740
- MYB (MYB proto-oncogene, transcription factor): ExTRI2 (3 up, 1 down); PMID 21338522, 27032383
- CEBPB (CCAAT enhancer binding protein beta): ExTRI2; PMID 24061474
- WNT5A (Wnt family member 5A): ExTRI2; PMID 24586797
- CYP17A1 (cytochrome P450 family 17 subfamily A member 1): ExTRI2, TRRUST (3 up, 1 down); PMID 21467194, 15666827
- CDKN1A (cyclin dependent kinase inhibitor 1A): ExTRI2 (2 up, 5 down); PMID 24052079, 11788578, 15572666, 33759814, 25474038, 22449952
- MUC1 (mucin 1, cell surface associated): ExTRI2, TRRUST (0 up, 2 down); PMID 17717071
- IRF8 (interferon regulatory factor 8): ExTRI2; PMID 19074829
- NR1H3 (nuclear receptor subfamily 1 group H member 3): ExTRI2 (0 up, 2 down); PMID 28798155, 33125792

Targets with no sign in the literature, given a positive sign by the database's default rules (19):
- SAMHD1 (SAM and HD domain containing deoxynucleoside triphosphate triphosphohydrolase 1): ExTRI2; PMID 34238351
- YTHDF1 (YTH N6-methyladenosine RNA binding protein F1): ExTRI2; PMID 37609256
- YTHDF2 (YTH N6-methyladenosine RNA binding protein F2): ExTRI2; PMID 37609256
- TNF (tumor necrosis factor): ExTRI2; PMID 18832723
- BARD1 (BRCA1 associated RING domain 1): ExTRI2; PMID 29180619
- PRDM1 (PR/SET domain 1): ExTRI2; PMID 22555612
- MBD1 (methyl-CpG binding domain protein 1): ExTRI2; PMID 17066076
- SMAD4 (SMAD family member 4): ExTRI2; PMID 15028714
- RNF4 (ring finger protein 4): ExTRI2; PMID 25895136
- PRSS55 (serine protease 55): ExTRI2; PMID 37584829
- ACE2 (angiotensin converting enzyme 2): ExTRI2; PMID 34127970, 35231079
- NFE2L2 (NFE2 like bZIP transcription factor 2): ExTRI2; PMID 37189700
- HTT (huntingtin): ExTRI2; PMID 27146268, 23871671
- ATF6 (activating transcription factor 6): ExTRI2; PMID 29061306
- FOXM1 (forkhead box M1): ExTRI2; PMID 25462159
- SKIL (SKI like proto-oncogene): ExTRI2; PMID 32770107
- HEATR6 (HEAT repeat containing 6): ExTRI2; PMID 22283414
- TOP1 (DNA topoisomerase I): ExTRI2; PMID 25851487
- PML (PML nuclear body scaffold): ExTRI2; PMID 22406621, 24911587

Regulator: PIAS1 (protein inhibitor of activated STAT 1)
